Pathway figure: The ascorbate transporter SVCT2 to target microglia-dependent inflammation
Paper: The ascorbate transporter SVCT2 to target microglia-dependent inflammation. Camila C. Portugal, et al. Oncotarget. 2017 Nov 21;8(59):99217-99218. PMC5725084, F1
Text mining of the figure suggests these Homo sapiens genes: NFKB1, SLC23A2, RELB, NFKB2, REL, RELA

Caption: Left panel: Normal functioning of SVCT2 in non-stimulated microglia. SVCT2 is expressed in the plasma membrane and concentrates ascorbate in the intracellular space. Right panel: After a pro-inflammatory challenge, microglia reduces the expression of the SVCT2 in the plasma membrane (for the detailed signaling pathway involved in this process, please see []), resulting in decreased ascorbate uptake, which disrupts ascorbate homeostasis and activates microglia in a NF-κB-dependent manner. Therefore, decreasing ascorbate uptake in microglia, leads to ineffective inhibition of NF-κB, which triggers the production of pro-inflammatory mediators, such as TNF, IL-1β, IL-6 and NO.
